ESCO2 (Homo sapiens): relations recorded in PhosphoSitePlus

ESCO2 has its phosphorylation controlled by ATM [PMID 37377435].